AT5G20060, phospholipase/carboxylesterase family protein (Arabidopsis thaliana)
============================================================

Lipid-related gene in the LIPID MAPS Proteome Database (LMP010885). Gene ID 832128. UniProt Q8L9X1.

Synonyms: F28I16.210; F28I16_210